IL15 (Homo sapiens): relations recorded in Comparative Toxicogenomics Database
Gene-to-gene relations here were derived automatically, often by joining two papers through a shared chemical. They need not mean that one gene acts on the other.

IL15 changes the state of IFNG; STAT5A [PMID 7568001, 7719938, 25582338, 26500048, 28066259]; STAT5B [PMID 7568001, 7719938, 25582338, 26500048, 28066259].
IL15 controls expression of CSF2; EGLN1 [PMID 27129235]; IFNG; IL10; IL2; KLRK1; NCR3; PDK1 [PMID 27129235]; PFKFB3 [PMID 27129235]; PGK1 [PMID 27129235]; PKM [PMID 27129235]; TKTL1 [PMID 27129235]; TNF; TPI1 [PMID 27129235].
IL15 has its state changed by CYP2D6 [PMID 21402134, 23559866]; CYP2E1 [PMID 15051535, 23559866]; CYP3A4 [PMID 21402134, 23559866]; CYP3A5 [PMID 21402134, 23559866]; MPO [PMID 1666626, 23559866].
IL15 is affected by (-)-demecolcine [PMID 23649840]; 17beta-estradiol [PMID 14699072, 18692832, 20660070, 23019147]; 2,3,7,8-tetrachlorodibenzodioxine [PMID 12167310, 28213091, 28351761, 33387578]; 3,3',4,4',5-pentachlorobiphenyl [PMID 28351761]; 3-Nitrobenzanthrone [PMID 34036453]; Arsenic Trioxide [PMID 20458559, 22521957]; CGP 52608 [PMID 28238834]; Copper [PMID 20971185]; Glyphosate [PMID 31295307]; Lipid A [PMID 16299289]; N(alpha)-methyl-L-tryptophan [PMID 31054353]; N-acetyl-L-cysteine [PMID 26138014]; Olmesartan medoxomil [PMID 26423313]; S-(1,2-dichlorovinyl)-L-cysteine [PMID 35811015]; Vincristine [PMID 23649840]; aflatoxin B1 [PMID 20106945]; all-trans-retinoic acid [PMID 20488242, 23724009]; aristolochic acid A [PMID 33212167]; belinostat [PMID 29301935]; benzo[a]pyrene [PMID 27901495, 28351761]; benzo[a]pyrene diol epoxide I [PMID 19150397, 20382639]; bexarotene [PMID 17178900]; bis(2-chloroethyl) sulfide [PMID 33491125]; bisphenol A [PMID 25181051, 31715268, 35192832]; bortezomib [PMID 20977926].
IL15 is affected by cadmium atom [PMID 21120746]; cadmium dichloride [PMID 26138014]; cannabidiol [PMID 36519830]; chrysin [PMID 20816778]; cisplatin [PMID 27392435]; cyclosporin A [PMID 20106945, 27989131]; deoxynivalenol [PMID 27757495]; dexamethasone [PMID 16144937, 21041162, 27568862]; divanadium pentaoxide [PMID 17459161]; ethyl methanesulfonate [PMID 23649840]; formaldehyde [PMID 12161283, 23649840]; gemcitabine [PMID 20531411]; genistein [PMID 20816778]; hydroquinone [PMID 23559866]; lipopolysaccharide [PMID 10975854, 18437699, 25472953, 26582142, 27568862, 32800949 and 1 more]; methyl methanesulfonate [PMID 23649840]; methylarsonous acid [PMID 20045430]; muramyl dipeptide [PMID 16299289]; nickel atom [PMID 24768652, 25583101]; nickel dichloride [PMID 18437699]; nickel sulfate [PMID 18202158]; paracetamol [PMID 29067470]; progesterone [PMID 17404688, 18692832, 20660070]; quercitrin [PMID 25193878]; silicon dioxide [PMID 23806026].
IL15 is affected by tert-butyl hydroperoxide [PMID 15336504]; tofacitinib [PMID 21155605]; trichostatin A [PMID 24935251, 29301935]; valproic acid [PMID 24935251, 28001369, 29154799]; vorinostat [PMID 29301935].
IL15 is in a complex with RORA.